Pathway figure: MET receptor tyrosine kinase engages intracellular molecular signaling pathways and controls neuronal morphological development
Paper: Control of cortical synapse development and plasticity by MET receptor tyrosine kinase, a genetic risk factor for autism. Xiaokuang Ma, et al. J Neurosci Res. ;98(11):2115-2129. PMC7234907, F1
Automatic matches of the figure's words to Homo sapiens gene names (unchecked): HGF, MTOR, CDC42, HTT, RAC1, LIMK1

Caption: Human MET protein is proteolytically processed to yield an extracellular α-subunit (50 kD) and a transmembrane β-subunit (145 kD) that are linked together by a disulfide bond. The beta subunit contains extracellular, transmembrane and intracellular signaling domains. The extracellular domain in both subunits contain a SEMA domain, the beta chain has a MET-related sequence (MRS), glycine-proline rich PSI domain, and four immunoglobulin-like domains (Ig domain). The intracellular beta subunits contain tyrosine kinase domain and binding sites. Upon activation by its sole ligand HGF, which is proteolytically processed by urokinase-type plasminogen activtor (uPA) into active form from pro-HGF, MET RTK dimerizes, and the Tyr1234 and Tyr1235 within the tyrosine kinase domain are phosphorylated. This activates the intrinsic kinase activity of the receptor. Two phosphorylated tyrosine residuals (Tyr 1349 and Tyr 1356) located in the multi substrate docking sites near the c-terminus recruit adaptor proteins such as Src, SHC, Gab1, Grb2, or PI3K. For the purpose of clarity, this figure only depicts signaling pathways relevant to dendrite and spine development, which include potential activation of Ras > Erk1/2; PI3K/AKT/mTOR pathway that promotes dendritic morphogenesis. In addition, small GTPase cdc42 and rac1 activation likely engage LIMK1/cofilin to control spine morphogenesis, actin dynamics and structural plasticity of the developing synapse. Note other potential molecular signaling events (??) are not depicted. Disrupted MET signaling, such as the hypomorphic ‘low activity’ rs1858830 ‘C’ allele, in developing neurons may collectively affect a large number of developmental events leading to increased risk for autism.
